iML1515: genome-scale metabolic model of Escherichia coli str. K-12 substr. MG1655
A model in the BiGG Models knowledgebase.

The model has 2712 reactions, 1877 metabolites and 1515 genes. Metabolites by compartment: cytosol 1071, periplasm 465, extracellular space 341.

Subsystems (reactions, genes):
- Transport, Inner Membrane: 366, 299
- Extracellular exchange: 331, 0
- Transport, Outer Membrane Porin: 275, 8
- Glycerophospholipid Metabolism: 246, 24
- Alternate Carbon Metabolism: 233, 231
- Cofactor and Prosthetic Group Biosynthesis: 220, 184
- Nucleotide Salvage Pathway: 150, 99
- Cell Envelope Biosynthesis: 138, 58
- Inorganic Ion Transport and Metabolism: 118, 86
- Lipopolysaccharide Biosynthesis / Recycling: 72, 59
- Transport, Outer Membrane: 58, 27
- Oxidative Phosphorylation: 52, 103
- Membrane Lipid Metabolism: 43, 17
- Arginine and Proline Metabolism: 39, 41
- Murein Recycling: 38, 40
- Purine and Pyrimidine Biosynthesis: 29, 25
- Unassigned: 26, 36
- Tyrosine, Tryptophan, and Phenylalanine Metabolism: 24, 24
- Glycolysis/Gluconeogenesis: 23, 36
- Threonine and Lysine Metabolism: 20, 26
- Glycine and Serine Metabolism: 19, 21
- Methionine Metabolism: 19, 20
- Nitrogen Metabolism: 17, 19
- Valine, Leucine, and Isoleucine Metabolism: 16, 16
- Murein Biosynthesis: 15, 19
- Citric Acid Cycle: 14, 22
- Cysteine Metabolism: 14, 27
- Pentose Phosphate Pathway: 12, 14
- Pyruvate Metabolism: 10, 37
- Histidine Metabolism: 10, 9
- Alanine and Aspartate Metabolism: 9, 13
- Methylglyoxal Metabolism: 9, 10
- Folate Metabolism: 9, 10
- Anaplerotic Reactions: 8, 10
- Metabolite Repair: 8, 2
- Glutamate Metabolism: 6, 9
- Intracellular demand: 6, 0
- Glyoxylate Metabolism: 5, 4
- Biomass and maintenance functions: 4, 2
- tRNA Charging: 1, 1

Biomass reaction E. coli biomass objective function (iML1515) - core - with 75.37 GAM estimate: 0.000223 10-Formyltetrahydrofolate [cytosol] + 2.6e-05 [2Fe-2S] iron-sulfur cluster [cytosol] + 0.000223 2-Octaprenyl-6-hydroxyphenol [cytosol] + 0.00026 [4Fe-4S] iron-sulfur cluster [cytosol] + 0.513689 L-Alanine [cytosol] + 0.000223 S-Adenosyl-L-methionine [cytosol] + 0.295792 L-Arginine [cytosol] + 0.241055 L-Asparagine [cytosol] + 0.241055 L-Aspartate [cytosol] + 75.5522 ATP [cytosol] + 2e-06 Biotin [cytosol] + 0.005205 Calcium [cytosol] + 0.005205 Chloride [cytosol] + 0.000576 Coenzyme A [cytosol] + 2.5e-05 Co2+ [cytosol] + 0.133508 CTP [cytosol] + 0.000709 Copper [cytosol] + 0.09158 L-Cysteine [cytosol] + 0.026166 DATP [cytosol] + 0.027017 DCTP [cytosol] + 0.027017 DGTP [cytosol] + 0.026166 DTTP [cytosol] + 0.000223 Flavin adenine dinucleotide oxidized [cytosol] + 0.006715 Fe2+ [cytosol] + 0.007808 Iron (Fe3+) [cytosol] + 0.26316 L-Glutamine [cytosol] + 0.26316 L-Glutamate [cytosol] + 0.612638 Glycine [cytosol] + 0.215096 GTP [cytosol] + 70.0288 H2O [cytosol] + 0.094738 L-Histidine [cytosol] + 0.290529 L-Isoleucine [cytosol] + 0.195193 Potassium [cytosol] + 0.019456 KDO(2)-lipid IV(A) [extracellular space] + 0.450531 L-Leucine [cytosol] + 0.343161 L-Lysine [cytosol] + 0.153686 L-Methionine [cytosol] + 0.008675 Magnesium [cytosol] + 0.000223 5,10-Methylenetetrahydrofolate [cytosol] + 0.000691 Manganese [cytosol] + 7e-06 Molybdate [cytosol] + 0.013894 Two disacharide linked murein units, pentapeptide crosslinked tetrapeptide (A2pm->D-ala) (middle of chain) [periplasm] + 0.001831 Nicotinamide adenine dinucleotide [cytosol] + 0.000447 Nicotinamide adenine dinucleotide phosphate [cytosol] + 0.013013 Ammonium [cytosol] + 0.000323 Nickel [cytosol] + 0.063814 Phosphatidylethanolamine (dihexadecanoyl, n-C16:0) [periplasm] + 0.075214 Phosphatidylethanolamine (dihexadec-9enoyl, n-C16:1) [periplasm] + 0.185265 L-Phenylalanine [cytosol] + 0.000223 Protoheme [cytosol] + 0.221055 L-Proline [cytosol] + 0.000223 Pyridoxal 5'-phosphate [cytosol] + 0.000223 Riboflavin [cytosol] + 0.215792 L-Serine [cytosol] + 0.000223 Siroheme [cytosol] + 0.004338 Sulfate [cytosol] + 9.8e-05 Succinyl-CoA [cytosol] + 0.000223 5,6,7,8-Tetrahydrofolate [cytosol] + 0.000223 Thiamine diphosphate [cytosol] + 0.253687 L-Threonine [cytosol] + 0.056843 L-Tryptophan [cytosol] + 0.137896 L-Tyrosine [cytosol] + 5.5e-05 Undecaprenyl diphosphate [cytosol] + 0.144104 UTP [cytosol] + 0.423162 L-Valine [cytosol] + 0.000341 Zinc [cytosol] => 75.3772 ADP [cytosol] + 75.3772 H+ [cytosol] + 75.3732 Phosphate [cytosol] + 0.773903 Diphosphate [cytosol]

Biomass reaction E. coli biomass objective function (iML1515) - WT - with 75.37 GAM estimate: 0.000223 10-Formyltetrahydrofolate [cytosol] + 0.000223 2-Demethylmenaquinol 8 [cytosol] + 2.5e-05 [2Fe-2S] iron-sulfur cluster [cytosol] + 0.000248 [4Fe-4S] iron-sulfur cluster [cytosol] + 0.000223 5-Methyltetrahydrofolate [cytosol] + 0.000279 Acetyl-CoA [cytosol] + 0.000223 Adenosylcobalamin [cytosol] + 0.499149 L-Alanine [cytosol] + 0.000223 S-Adenosyl-L-methionine [cytosol] + 0.28742 L-Arginine [cytosol] + 0.234232 L-Asparagine [cytosol] + 0.234232 L-Aspartate [cytosol] + 75.5522 ATP [cytosol] + 2e-06 Biotin [cytosol] + 0.004952 Calcium [cytosol] + 0.000223 Chorismate [cytosol] + 0.004952 Chloride [cytosol] + 0.002944 Cardiolipin (tetrahexadecanoyl, n-C16:0) [periplasm] + 0.00229 Cardiolipin (tetrahexadec-9-enoyl, n-C16:1) [periplasm] + 0.00118 Cardiolipin (tetraoctadec-11-enoyl, n-C18:1) [periplasm] + 0.000168 Coenzyme A [cytosol] + 2.4e-05 Co2+ [cytosol] + 0.008151 Core oligosaccharide lipid A [extracellular space] + 0.129799 CTP [cytosol] + 0.000674 Copper [cytosol] + 0.088988 L-Cysteine [cytosol] + 0.024805 DATP [cytosol] + 0.025612 DCTP [cytosol] + 0.025612 DGTP [cytosol] + 0.024805 DTTP [cytosol] + 0.000223 Enterochelin [cytosol] + 0.000223 Flavin adenine dinucleotide oxidized [cytosol] + 0.006388 Fe2+ [cytosol] + 0.007428 Iron (Fe3+) [cytosol] + 0.255712 L-Glutamine [cytosol] + 0.255712 L-Glutamate [cytosol] + 0.595297 Glycine [cytosol] + 0.154187 Glycogen [cytosol] + 0.000223 Reduced glutathione [cytosol] + 0.209121 GTP [cytosol] + 70.0288 H2O [cytosol] + 0.000223 Heme O [cytosol] + 0.092056 L-Histidine [cytosol] + 0.282306 L-Isoleucine [cytosol] + 0.18569 Potassium [cytosol] + 0.437778 L-Leucine [cytosol] + 3e-06 Lipoate (protein bound) [cytosol] + 0.333448 L-Lysine [cytosol] + 3.1e-05 Malonyl CoA [cytosol] + 0.149336 L-Methionine [cytosol] + 0.008253 Magnesium [cytosol] + 0.000223 5,10-Methylenetetrahydrofolate [cytosol] + 0.000658 Manganese [cytosol] + 7e-06 Molybdate [cytosol] + 7e-06 Molybdopterin cytosine dinucleotide [cytosol] + 7e-06 Molybdopterin guanine dinucleotide [cytosol] + 0.000223 Menaquinol 8 [cytosol] + 0.001345 Two linked disacharide tripeptide murein units (uncrosslinked, middle of chain) [periplasm] + 0.000605 Two disacharide linked murein units, tripeptide crosslinked tetrapeptide (A2pm->D-ala) (middle of chain) [periplasm] + 0.005381 Two linked disacharide tetrapeptide murein units (uncrosslinked, middle of chain) [periplasm] + 0.005448 Two disacharide linked murein units, tetrapeptide corsslinked tetrapeptide (A2pm->D-ala) (middle of chain) [periplasm] + 0.000673 Three disacharide linked murein units (tetrapeptide crosslinked tetrapeptide (A2pm->D-ala) & tetrapeptide corsslinked tetrapeptide (A2pm->D-ala)) (middle of chain) [periplasm] + 0.001787 Nicotinamide adenine dinucleotide [cytosol] + 4.5e-05 Nicotinamide adenine dinucleotide - reduced [cytosol] + 0.000112 Nicotinamide adenine dinucleotide phosphate [cytosol] + 0.000335 Nicotinamide adenine dinucleotide phosphate - reduced [cytosol] + 0.012379 Ammonium [cytosol] + 0.000307 Nickel [cytosol] + 0.044164 Phosphatidylethanolamine (dihexadecanoyl, n-C16:0) [periplasm] + 0.03435 Phosphatidylethanolamine (dihexadec-9enoyl, n-C16:1) [periplasm] + 0.017704 Phosphatidylethanolamine (dioctadec-11-enoyl, n-C18:1) [periplasm] + 0.010599 Phosphatidylglycerol (dihexadecanoyl, n-C16:0) [periplasm] + 0.008244 Phosphatidylglycerol (dihexadec-9-enoyl, n-C16:1) [periplasm] + 0.004249 Phosphatidylglycerol (dioctadec-11-enoyl, n-C18:1) [periplasm] + 0.180021 L-Phenylalanine [cytosol] + 0.000223 Protoheme [cytosol] + 0.214798 L-Proline [cytosol] + 0.03327 Putrescine [cytosol] + 0.000223 Pyridoxal 5'-phosphate [cytosol] + 0.000223 Ubiquinol-8 [cytosol] + 0.000223 Riboflavin [cytosol] + 0.209684 L-Serine [cytosol] + 0.000223 Siroheme [cytosol] + 0.004126 Sulfate [cytosol] + 0.006744 Spermidine [cytosol] + 9.8e-05 Succinyl-CoA [cytosol] + 0.000223 5,6,7,8-Tetrahydrofolate [cytosol] + 0.000223 Thiamine diphosphate [cytosol] + 0.246506 L-Threonine [cytosol] + 0.055234 L-Tryptophan [cytosol] + 0.133993 L-Tyrosine [cytosol] + 5.5e-05 Undecaprenyl diphosphate [cytosol] + 0.140101 UTP [cytosol] + 0.411184 L-Valine [cytosol] + 0.000324 Zinc [cytosol] => 75.3772 ADP [cytosol] + 75.3772 H+ [cytosol] + 75.3732 Phosphate [cytosol] + 0.749831 Diphosphate [cytosol]